Triacylglycerol (16:0/18:1(9Z)/18:4(5Z,9Z,12Z,15Z)) (cpd30574) in ModelSEED biochemistry

Formed in:
- 1,2-Diacyl-sn-glycerol (1-hexadecanoyl,2-(9Z)-octadecenoyl, 16:0/18:1(9Z)) + coniferonyl-coa <=> CoA + Triacylglycerol (16:0/18:1(9Z)/18:4(5Z,9Z,12Z,15Z)) (rxn34810)
Consumed in:
- H2O + Triacylglycerol (16:0/18:1(9Z)/18:4(5Z,9Z,12Z,15Z)) <=> 1,2-Diacyl-sn-glycerol (1-hexadecanoyl,2-(9Z)-octadecenoyl, 16:0/18:1(9Z)) + coniferonic acid (18:4(5Z,9Z,12Z,15Z)) (rxn35104)